Coenzyme Q Biosynthesis: An Update on the Origins of the Benzenoid Ring and Discovery of New Ring Precursors
Coenzyme Q Biosynthesis: An Update on the Origins of the Benzenoid Ring and Discovery of New Ring Precursors. Lucía Fernández-del-Río, et al. Metabolites. 2021 Jun;11(6):385. PMC8231959, F1

Current model of CoQ biosynthesis. (A) The primary CoQ pathway that is conserved among different organisms is depicted, starting from the synthesis of the polyisoprenoid tail and its attachment to the universal precursor 4HB. Each step has been assigned a specific letter that refers to the table in (B). Steps labeled with a (?) indicate that the responsible enzyme(s) is unknown. Specific steps in E. coli CoQ biosynthesis that differ from the standard pathway are shown. The utilization of pABA in S. cerevisiae and S. pombe as an alternative precursor and the intermediates generated from its utilization are also depicted. (B) This table summarizes each reaction and its corresponding enzyme in different organisms. Abbreviations: 4HB, 4-hydroxybenzoic acid; pABA, para-aminobenzoic acid; DDMQH2, 3-hexaprenyl-5-methoxy-1,4-benzenediol; DHHB, 3-hexaprenyl-4,5-dihydroxybenzoic acid; DMAPP, dimethylallyl pyrophosphate; DMeQH2, 3-hexaprenyl-2-methyl-5-methoxy-1,4,6-benzenetriol; DMQH2, 3-hexaprenyl-2-methyl-5-methoxy-1,4-benzenediol; GPP, geranyl pyrophosphate; HAB, 4-amino-3-hexaprenylbenzoic acid; HHAB, 4-amino-3-hexaprenyl-5-hydroxybenzoic acid; HHB, 3-hexaprenyl-4HB; HMAB, 4-amino-3-hexaprenyl-5-methoxybenzoic acid; HMHB, 3-hexaprenyl-4-hydroxy-5-methoxybenzoic acid; IDDMQ6H2, 4-amino-3-hexaprenyl-5-methoxyphenol; IDMQ6H2, 4-amino-3-hexaprenyl-2-methyl-5-methoxyphenol; IPP, isopentenyl pyrophosphate; OPC, 3-octaprenyl catechol; OPP, 3-octaprenylphenol. Unless otherwise noted, the acronyms refer to hexaprenyl S. cerevisiae intermediates; in S. pombe n = 10. Intermediates denoted with acronyms in brackets represent those that have not yet been experimentally detected.

Automatic matches of the figure's words to Homo sapiens gene names (unchecked): COQ2, COQ6, RHO, COQ3, KLHL27, COQ5, COQ7, FDX1, FDX2, FDXR
